Organism: Leptothrix cholodnii SP-6
Source: RegPrecise 3
Regulator type: RNA regulatory element
Size: 4 genes in 2 operons
Method: comparative genomics reconstruction; positions are relative to the first gene's start codon

Regulated operons:
Operon ahcY-COG1189-metF
  Element: CTGTTTCGAGGAGCG... at -175 (score 55.5)
  ahcY (Lcho_0119): Adenosylhomocysteinase (EC 3.3.1.1)
  COG1189 (Lcho_0118): S-adenosyl-L-methionine-dependent ribosomal RNA methyltransferase
  metF (Lcho_0117): 5,10-methylenetetrahydrofolate reductase (EC 1.5.1.20)
Operon metH
  Element: TCCCCGAGGAGCGTT... at -155 (score 45.1)
  metH (Lcho_3270): 5-methyltetrahydrofolate--homocysteine methyltransferase (EC 2.1.1.13)

Regulon: SAH_riboswitch regulon
Biological process: Methionine metabolism
Effector: S-adenosylhomocysteine
Regulator family: RF01057
Regulog: SAH_riboswitch - Comamonadaceae
